Subunit: JADE1
Organism: Homo sapiens

Complexes listed under this subunit:
JADE1 x3 [PDB; PDB:8ge0]
Jade-1-NPHP4 complex: NPHP4, JADE1 [CORUM; PMID 22654112]